ATPase Na+/K+ transporting family member beta 4 (Protein ATP1B4, ATP1B4, UniProt Q9UN42)

Organism: Homo sapiens

Function
May act as a transcriptional coregulator during muscle development through its interaction with SNW1. Has lost its ancestral function as a Na,K-ATPase beta-subunit

Transport
2 Potassium: Extracellular Space => Cytoplasm; 3 Sodium: Extracellular Space <= Cytoplasm (Active); transporter in Cell Membrane

Regulation
Amiodarone inhibits (-) ATPase Na+/K+ transporting family member beta 4